Possible mechanism by which Wnt determines the specificity of signalling pathway
Wnt5a regulates distinct signalling pathways by binding to Frizzled2. Akira Sato, et al. EMBO J. 2010 Jan 6;29(1):41-54. PMC2808370, F7

Possible mechanism by which Wnt determines the specificity of signalling pathway. When Wnt3a interacts with Fz and LRP6 simultaneously in the lipid raft microdomain, it activated the β-catenin pathway through the caveolin-mediated internalization route. Wnt3a may activate the β-catenin-independent pathway through the clathrin-dependent internalization route. Dkk1 removes LRP6 from the lipid raft to the non-lipid raft, and internalized LRP6 through a clathrin-dependent route, thereby inhibiting the β-catenin pathway. When Wnt5a acts on Fz and Ror1 or Ror2 in the non-lipid raft domain, it may induce the clathrin-dependent internalization of Fz probably with Ror1 or Ror2, thereby activating the β-catenin-independent pathway. When Wnt5a acts on Fz that can activate the β-catenin pathway in the lipid raft domain, it may compete with Wnt3a, thereby inhibiting the β-catenin pathway. Black boxes indicate Wnt5a actions, which were revealed in this study.

Text mining of the figure suggests these Homo sapiens genes: DKK1, WNT3A, LRP6, APC, RHO, CTNNB1
